# ZIMMERLI_BABA/WT-TREATED_DN

Organism: Arabidopsis thaliana
Source: PlantGSEA

Downregulated by BABA-treated/water-treated (TableS1 PubmedID:18047473)

The non-protein amino acid ¦Â-aminobutyric acid (BABA) primes Arabidopsis to respond more quickly and strongly to pathogen and osmotic stress. Here, we report that BABA also significantly enhances acquired thermotolerance in Arabidopsis. This thermotolerance was dependent on heat shock protein 101, a critical component of the normal heat-shock response. BABA did not enhance basal thermotolerance under a severe heat-shock treatment. No roles for the hormones ethylene and salicylic acid in BABA-induced acquired thermotolerance were identified by mutant analysis. Using global gene expression analysis, transcript levels for several transcription factors and DNA binding proteins regulating responses to the stress hormone abscisic acid (ABA) were found to be elevated in BABA-treated plants compared with water-treated plants. The role of ABA in BABA-induced thermotolerance was complex. BABA-enhanced thermotolerance was partially compromised in the ABA-insensitive mutant, abi1-1, but was augmented in abi2-1. In an unrelated process, BABA, like ABA, inhibited root growth, and the level of inhibition was roughly additive in roots treated with both compounds. Root growth of both abi1-1 and abi2-1 was also inhibited by BABA. Unexpectedly, abi1-1 and abi2-1 root growth was inhibited more strongly by combined ABA and BABA treatments than by BABA alone. Our results, together with previously published Data, suggest that BABA is a general enhancer of plant stress resistance, and that cross-talk occurs between BABA and ABA signalling cascades. Specifically, the BABA-mediated accumulation of ABA transcription factors without concomitant activation of a downstream ABA response could represent one component of the BABA-primed state in Arabidopsis

Genes (82):
VHA-A3, AT2G18270, HDR, GASA6, AT1G53210, RPT1A, RBP31, AT4G30690, ORP3B, ATRZ-1A, rps4, ACAT2, AT2G05540, AT2G25450, GASA1, AT2G25870, ENH1, CLH1, AT3G15200, BGAL1, AT3G19680, RPE, AT3G27180, EMB1241, AT1G62480,
AT5G50230, LPD1, EXLA1, AT5G63460, AT5G61590, AT5G11070, AT4G01310, AT3G18760, AT4G28240, AT1G52300, AT5G11420, NYC1, AT1G57860, TUA3, GER1, FBA5, FUG1, EMB3126, AT3G15110, GPX1, AT5G07730, AT3G43670, COI1, PUX1, SCO1,
AT4G11175, PATL2, AGP9, AT1G77220, SAP5, CA1, NdhN, AT1G29660, MTHFR1, rpl22, POK, APO2, FER3, EMB1865, AT1G11860, RPL5B, AT5G44020, AT4G19530, AT5G24490, HPR, AT5G40450, AT5G04810, GH9B7, AT3G51950, AT2G26500,
AT4G29905, PIP3, ALB3, GUN5, Cpn60beta3, emb2184, DELTA-TIP

Authors: Liming Lai and Xijin Ge
Collection: Literature
